EC 2.6.1.B21: (R)-amine:2-oxo acid transaminase (BRENDA) (part 2 of 2)

Variants:
- creation of an (R)-amine transaminase activity within an alpha-amino acid transaminase scaffold via one to six amino acid substitutions in the enzyme's active site. The final sextuple variant M2-6 shows almost complete depletion of the native DATA activity but high activity toward (R)-phenylethylamine ((R)-PEA) and has a high specific activity in the conversion of (R)-PEA and pyruvate to acetophenone and D-alanine. The crystal structure of the D-amino acid aminotransferase (DATA, UniProt ID P19938, EC 2.6.1.21) from Bacillus sp. strain YM-1 (PDB entry 3DAA) is used as a scaffold for the computational enzyme redesign. Molecular dynamics simulations and molecular mechanics Poisson-Boltzmann surface area (MM/PBSA) calculations; Bacillus sp. YM-1 [Voss 2020]
- mutational analysis of enzyme-substrate interactions and substrate specificity, overview. The evolved ATAs perform asymmetric synthesis of the respective R-amine with high conversions by using either alanine or isopropylamine; Ruegeria sp. TM1040 [Weiss 2017]
- H106Y/Y108R (site-directed mutagenesis); Haliangium ochraceum [Zeifman 2019]
- H86F (site-directed mutagenesis, the mutant shows no activity with (R)-PEA and no wild-type DATA activity); Bacillus sp. YM-1 [Voss 2020]
- P281S (site-directed mutagenesis, the mutation seems to have a negative effect on specific activity); Ruegeria sp. TM1040 [Weiss 2017]
- S180A (site-directed mutagenesis, the mutant shows no activity with (R)-PEA and no wild-type DATA activity); Bacillus sp. YM-1 [Voss 2020]
- Y152F (site-directed mutagenesis, the mutation stabilizes the enzyme, the activity is slightly reduced compared to wild-type); Ruegeria sp. TM1040 [Weiss 2017]
- Y31F (site-directed mutagenesis, the mutant shows low activity with (R)-PEA and good wild-type DATA activity); Bacillus sp. YM-1 [Voss 2020]
- Y31F/H86F (site-directed mutagenesis, variant M2 exhibited some (R)-PEA acceptance when PMP formation after incubating the purified variant with (R)-PEA is assayed, which indicates a completed first half-reaction. Lack of activity in the acetophenone assay); Bacillus sp. YM-1 [Voss 2020]
- Y31F/H86F/S180A/T242I (site-directed mutagenesis, variant M2-4 shows significant activity toward (R)-PEA, and retains no native DATA activity); Bacillus sp. YM-1 [Voss 2020]
- Y31F/H86F/Y88F (site-directed mutagenesis, variant M2-3 shows significant activity toward (R)-PEA and retains 34% of the native DATA activity); Bacillus sp. YM-1 [Voss 2020]
- Y31F/H86F/Y88F/H100L/S180A/T242I (site-directed mutagenesis, variant M2-6 shows almost complete depletion of the native DATA activity but high activity toward (R)-phenylethylamine ((R)-PEA) and has a specific activity of 326 milliunits/mg in the conversion of (R)-PEA and pyruvate to acetophenone and D-alanine); Bacillus sp. YM-1 [Voss 2020]
- Y31F/H86F/Y88F/S180A/T242I (site-directed mutagenesis, variant M2-5 shows significant activity toward (R)-PEA and partially retains native DATA activity); Bacillus sp. YM-1 [Voss 2020]
- Y59W/T231A (site-directed mutagenesis, inactive mutant); Ruegeria sp. TM1040 [Weiss 2017]
- Y59W/Y87F/T231A (site-directed mutagenesis, inactive mutant); Ruegeria sp. TM1040 [Weiss 2017]
- Y59W/Y87L/T231A (site-directed mutagenesis, specific and enantioimeric conversion of 2,2-dimethyl-1-phenylpropan-1-amine compared to wild-type); Ruegeria sp. TM1040 [Weiss 2017]
- Y59W/Y87L/T231A/G429A (site-directed mutagenesis, specific and enantioimeric conversion of 2,2-dimethyl-1-phenylpropan-1-amine compared to wild-type); Ruegeria sp. TM1040 [Weiss 2017]
- Y59W/Y87L/T231A/L382M (site-directed mutagenesis, specific and enantioimeric conversion of 2,2-dimethyl-1-phenylpropan-1-amine compared to wild-type); Ruegeria sp. TM1040 [Weiss 2017]
- Y59W/Y87L/T231A/L382M/G429A (site-directed mutagenesis, specific and enantioimeric conversion of 2,2-dimethyl-1-phenylpropan-1-amine compared to wild-type); Ruegeria sp. TM1040 [Weiss 2017]
- Y59W/Y87L/Y152F/T231A/L382M/G429A (site-directed mutagenesis, specific and enantioimeric conversion of 2,2-dimethyl-1-phenylpropan-1-amine compared to wild-type); Ruegeria sp. TM1040 [Weiss 2017]
- Y59W/Y87V/T231A (site-directed mutagenesis); Ruegeria sp. TM1040 [Weiss 2017]
- Y88E (site-directed mutagenesis, the mutant shows no activity with (R)-PEA and no wild-type DATA activity); Bacillus sp. YM-1 [Voss 2020]
- Y88F (site-directed mutagenesis, the mutant shows low activity with (R)-PEA and no wild-type DATA activity); Bacillus sp. YM-1 [Voss 2020]

Subunits:
- homodimer; Haliangium ochraceum, Arthrobacter sp. [Zeifman 2019, Han 2018]

Molecular weight:
- 70000 Da (gel filtration); Haliangium ochraceum [Zeifman 2019]

pH optimum:
- 10; Haliangium ochraceum [Zeifman 2019]
- 10-10.5; Haliangium ochraceum [Zeifman 2019]
- 7 (assay at); Arthrobacter sp., Evansella cellulosilytica, Bacillus thuringiensis, Saccharopolyspora erythraea [Han 2018, Kim 2018]
- 8-9 (assay at); Ruegeria sp. TM1040 [Weiss 2017]
- 8.8 (assay at); Aspergillus terreus [Chen 2019]
- 9 ((R)-transamination with (R)-phenylethylamine); Haliangium ochraceum [Bezsudnova 2018]
- 9 (assay at); Bacillus sp. YM-1 [Voss 2020]

pH range:
- 10-11 (maximal activity at pH 10.0, 70% of maximal activity at pH 11.0); Haliangium ochraceum [Zeifman 2019]

Temperature optimum:
- 30 °C (assay at); Bacillus sp. YM-1, Ruegeria sp. TM1040, Aspergillus terreus [Voss 2020, Weiss 2017, Chen 2019]
- 37 °C (assay at); Arthrobacter sp. [Han 2018]
- 40 °C; Haliangium ochraceum [Bezsudnova 2018]
- 40-45 °C; Haliangium ochraceum [Zeifman 2019]
- 45 °C; Haliangium ochraceum [Zeifman 2019]

Temperature range:
- 40-60 °C (maximal activity at 40-45°C, 40% of maximal activity at 60°C); Haliangium ochraceum [Zeifman 2019]

pH stability:
- 11 (the purified recombinant enzyme retains more than 70% of the maximum activity at pH 11.0); Haliangium ochraceum [Zeifman 2019]

Thermal stability:
- 60 °C (the purified recombinant enzyme retains about 40% of the maximum activity at pH 11.0); Haliangium ochraceum [Zeifman 2019]

Crystal structure:
- purified native enzyme, hanging drop vapor diffusion technique, 20°C, mixing of 10 mg/ml protein in 15 mM Tris, pH 8.0, 50 mM NaCl, and 0.02 mM PLP, with reservoir solution containing 0.1 M MES, pH 6.0, 0.2 M CaCl2, and 50% methyl-2,4-pentanediol, method screening and optimization, X-ray diffraction structure determination and analysis at 2.35 A resolution, molecular replacement method using the structure of the branched-chain amino acid aminotransferase from Burkholderia pseudomallei (PDB ID 3U0G) as a template, modeling; Haliangium ochraceum [Zeifman 2019]
- purified recombinant detagged enzyme, hanging drop vapor diffusion method, mixing of 10 mg/ml protein solution with reservoir solution containing 0.1 M MES, pH 6.0, 0.2 M CaCl2, and 50% methyl-2,4-pentanediol, 20°C, method optimization, X-ray diffraction structure determination and analysis at 2.35 A resolution, molecular replacement method using the structure of the branched-chain amino acid aminotransferase from Burkholderia pseudomallei (PDB ID 3U0G) as a template, modelling; Haliangium ochraceum [Zeifman 2019]

Cloning:
- construction of the pET28a vector carrying a codon-optimized gene of an engineered D-selective omega-transaminase (omega-TA) ARTAmut from Arthrobacter sp. (ARTAmut), recombinant expression of His-tagged omega-TA in Escherichia coli strain BL21(DE3); Arthrobacter sp. [Han 2018]
- gene ilvE, DNA and amino acid sequence determination and analysis, sequence comparisons and phylogenetic analysis, recombinant expression of His-tagged enzyme in Escherichia coli strain BL21(DE3); Evansella cellulosilytica [Kim 2018]
- gene ilvE, recombinant expression of codon-optimized gene encoding the His6-tagged enzyme with TEV proteae cleavage site in Escherichia coli strain BL21(DE3)pLys; Haliangium ochraceum [Bezsudnova 2018]
- gene ilvE1, DNA and amino acid sequence determination and analysis, sequence comparisons and phylogenetic analysis, recombinant expression of His-tagged enzyme in Escherichia coli strain BL21(DE3); Bacillus thuringiensis [Kim 2018]
- gene pabC, DNA and amino acid sequence determination and analysis, sequence comparisons and phylogenetic analysis, recombinant expression of His-tagged enzyme in Escherichia coli strain BL21(DE3); Ruegeria sp. TM1040, Saccharopolyspora erythraea [Weiss 2017, Kim 2018]
- recombinant expression in Escherichia coli strain BL21(DE3); Aspergillus terreus [Chen 2019]
- recombinant expression of C-terminally His-tagged (R)-amine transaminase, a engineered modified DATA mutant enzyme, in Escherichia coli strain BL21(DE3); Bacillus sp. YM-1 [Voss 2020]
- recombinant expression of His-tagged enzyme in Escherichia coli strain Rosetta (DE3)pLysS; Haliangium ochraceum [Zeifman 2019]
- sequence comparisons and phylogenetic analysis, recombinant expression of C-terminally His-tagged enzyme in Escherichia coli strain BL21(DE3); Saccharopolyspora erythraea, Bacillus thuringiensis, Evansella cellulosilytica [Kim 2018]

Purification:
- native enzyme to homogeneity; Haliangium ochraceum [Zeifman 2019]
- recombinant C-terminally His-tagged enzyme from Escherichia coli strain BL21(DE3) by nickel affinity chromatography, dialysis, and ultrafiltration; Saccharopolyspora erythraea, Bacillus thuringiensis, Evansella cellulosilytica [Kim 2018]
- recombinant His-tagged ARTA mut from Escherichia coli strain BL21(DE3) by nickel affinity chromatography and desalting gel filtration; Arthrobacter sp. [Han 2018]
- recombinant His-tagged engineered (R)-amine transaminase from Escherichia coli strain BL21(DE3) by immobilized metal affinity chromatography and desalting gel filtration; Bacillus sp. YM-1 [Voss 2020]
- recombinant His-tagged enzyme from Escherichia coli strain BL21(DE3) by nickel affinity chromatography, dialysis, and ultrafiltration; Ruegeria sp. TM1040, Evansella cellulosilytica, Bacillus thuringiensis, Saccharopolyspora erythraea [Weiss 2017, Kim 2018]
- recombinant His-tagged enzyme from Escherichia coli strain Rosetta (DE3)pLysS by nickel affinity chromatgraphy, tag cleavage through TEV protease, another step of nickel affinity chromatgraphy, followed by gel filtration; Haliangium ochraceum [Zeifman 2019]
- recombinant His6-tagged enzyme from Escherichia coli strain BL21(DE3)pLys by nickel affinity chromatography, tag cleavage by TEV protease, and gel filtration, to homogeneity; Haliangium ochraceum [Bezsudnova 2018]

Application:
- synthesis (amine transaminase (ATA) catalyzing stereoselective amination of prochiral ketones is an attractive alternative to transition metal catalysis); Ruegeria sp. TM1040 [Weiss 2017]
- synthesis (development of a one-pot, trienzymatic cascade comprising an (R)-specific omega-transaminase, an amine dehydrogenase, and a formate dehydrogenase for the economical and ecofriendly synthesis of (R)-chiral amines. Using inexpensive ammonium formate as the sole sacrificial agent, the established cascade system enables efficient omega-transaminase-mediated (R)-amination of various ketones, with high conversions and excellent enantiomeric excess (over 99%), water and CO2 are the only waste products); Aspergillus terreus [Chen 2019]
- synthesis (in another reaction for deracemization using enantiocomplementary transaminases, the oxidative deamination step is carried out by alpha-transaminase such as branched-chain transaminase (EC 2.6.1.42) and D-amino acid transaminase (EC 2.6.1.21). It is notable that substitution of alpha-transaminase with alanine dehydrogenase in the deracemization method for production of D-amino acids using L-alanine dehydrogenase (AlaDH), D-selective omega-transaminase (omega-TA) ARTAmut, and NADH oxidase (NOX) eliminates the need for an expensive 2-oxoacid cosubstrate. Feasibility of the stereoinversion reaction is dependent on enzyme activities of AlaDH and onega-TA for L-amino acids and its keto acids, respectively. ARTAmut substrate specificity allows various oxoacids as substrates); Arthrobacter sp. [Han 2018]
- synthesis (pyridoxal-5'-phosphate (PLP)-dependent transaminases are industrially important enzymes catalyzing the stereoselective amination of ketones and keto acids. Transaminases of PLP fold type IV are characterized by (R)- or (S)-stereoselective transfer of amino groups, depending on the substrate profile of the enzyme); Haliangium ochraceum [Zeifman 2019]

Names used:
- cf. EC 2.6.1.42; Haliangium ochraceum [Bezsudnova 2018]
- see also EC 2.6.1.21; Saccharopolyspora erythraea [Kim 2018]
- see also EC 2.6.1.42; Bacillus thuringiensis, Evansella cellulosilytica [Kim 2018]
- see also branched-chain amino acid transaminase, EC 2.6.1.42; Haliangium ochraceum [Zeifman 2019]
- (R)-amine transaminase; Bacillus sp. YM-1 [Voss 2020]
- (R)-amine:pyruvate transaminase; Bacillus sp. YM-1, Haliangium ochraceum, Aspergillus terreus [Voss 2020, Zeifman 2019, Chen 2019]
- (R)-ATA; Bacillus sp. YM-1 [Voss 2020]
- (R)-omega-TA; Aspergillus terreus [Chen 2019]
- (R)-selective (R)-amine:pyruvate transaminase; Haliangium ochraceum [Bezsudnova 2018]
- (R)-selective amine transaminase; Bacillus sp. YM-1 [Voss 2020]
- (R)-selective aminotransferase; Aspergillus terreus [Chen 2019]
- (R)-selective omega-aminotransferase; Saccharopolyspora erythraea, Bacillus thuringiensis, Evansella cellulosilytica [Kim 2018]
- (R)-selective omega-TA; Aspergillus terreus [Chen 2019]
- (R)-transaminase; Bacillus sp. YM-1 [Voss 2020]
- ARTAmut; Arthrobacter sp. [Han 2018]
- At-omega-TA; Aspergillus terreus [Chen 2019]
- ATA; Ruegeria sp. TM1040 [Weiss 2017]
- ATEG_10023 (locus name); Aspergillus terreus [Chen 2019]
- D-selective omega-TA; Arthrobacter sp. [Han 2018]
- halotolerant R-TA; Haliangium ochraceum [Zeifman 2019]
- Hoch3033; Haliangium ochraceum [Zeifman 2019, Bezsudnova 2018]
- IlvE; Haliangium ochraceum, Evansella cellulosilytica [Zeifman 2019, Kim 2018]
- ilvE1; Bacillus thuringiensis [Kim 2018]
- omega-TA; Arthrobacter sp. [Han 2018]
- omega-transaminase; Arthrobacter sp., Aspergillus terreus [Han 2018, Chen 2019]
- PabC; Saccharopolyspora erythraea [Kim 2018]
- R-omegaAT; Saccharopolyspora erythraea, Bacillus thuringiensis, Evansella cellulosilytica [Kim 2018]
- R-omegaAT_Bcel; Evansella cellulosilytica [Kim 2018]
- R-omegaAT_Bthu; Bacillus thuringiensis [Kim 2018]
- R-omegaAT_Sery; Saccharopolyspora erythraea [Kim 2018]
- R-TA; Haliangium ochraceum [Zeifman 2019]
- Rsp-ATA; Ruegeria sp. TM1040 [Weiss 2017]

References:
[Voss 2020] Voss, M.; Xiang, C.; Esque, J.; Nobili, A.; Menke, M.J.; Andre, I.; Hoehne, M.; Bornscheuer, U.T. Creation of (R)-amine transaminase activity within an alpha-amino acid transaminase scaffold (2020), ACS Chem. Biol., 15, 416-424 .
[Zeifman 2019] Zeifman, Y.S.; Boyko, K.M.; Nikolaeva, A.Y.; Timofeev, V.I.; Rakitina, T.V.; Popov, V.O.; Bezsudnova, E.Y. Functional characterization of PLP fold type IV transaminase with a mixed type of activity from Haliangium ochraceum (2019), Biochim. Biophys. Acta, 1867, 575-585 .
[Han 2018] Han, S.; Shin, J. One-pot preparation of D-amino acids through biocatalytic deracemization using alanine dehydrogenase and omega-transaminase (2018), Catal. Lett., 148, 3678-3684 .
[Weiss 2017] Weiss, M.S.; Pavlidis, I.V.; Spurr, P.; Hanlon, S.P.; Wirz, B.; Iding, H.; Bornscheuer, U.T. Amine transaminase engineering for spatially bulky substrate acceptance (2017), ChemBioChem, 18, 1022-1026 .
[Kim 2018] Kim, E.M.; Park, J.H.; Kim, B.G.; Seo, J.H. Identification of (R)-selective omega-aminotransferases by exploring evolutionary sequence space (2018), Enzyme Microb. Technol., 110, 46-52 .
[Bezsudnova 2018] Bezsudnova, E.Y.; Dibrova, D.V.; Nikolaeva, A.Y.; Rakitina, T.V.; Popov, V.O. Identification of branched-chain amino acid aminotransferases active towards (R)-(+)-1-phenylethylamine among PLP fold type IV transaminases (2018), J. Biotechnol., 271, 26-28 .
[Chen 2019] Chen, F.F.; Zhang, Y.H.; Zhang, Z.J.; Liu, L.; Wu, J.P.; Xu, J.H.; Zheng, G.W. An ammonium-formate-driven trienzymatic cascade for omega-transaminase-catalyzed (R)-selective amination (2019), J. Org. Chem., 84, 14987-14993 .